Organism: Paraburkholderia phytofirmans (strain DSM 17436 / LMG 22146 / PsJN) (Burkholderia phytofirmans)

Sub-pathway: pyridoxine 5'-phosphate from D-erythrose 4-phosphate
Step 3 of 5: Phosphoserine aminotransferase, gene serC (Bphyt_3007), UniProt B2T637, EC 2.6.1.52
  O-phospho-L-serine + 2-oxoglutarate = 3-phosphooxypyruvate + L-glutamate [RHEA:14329]
  4-(phosphooxy)-L-threonine + 2-oxoglutarate = (R)-3-hydroxy-2-oxo-4-phosphooxybutanoate + L-glutamate [RHEA:16573]
  Cofactors: pyridoxal 5'-phosphate
  Location: Cytoplasm
  Function: Catalyzes the reversible conversion of 3-phosphohydroxypyruvate to phosphoserine and of 3-hydroxy-2-oxo-4-phosphonooxybutanoate to phosphohydroxythreonine.
  Evidence for the pathway: by sequence model

Pathway: pyridoxine 5'-phosphate biosynthesis (cofactor biosynthesis) in Paraburkholderia phytofirmans (strain DSM 17436 / LMG 22146 / PsJN) (Burkholderia phytofirmans).
